HMGN1 (high mobility group nucleosome binding domain 1)
Homo sapiens, CollecTRI2

Regulator class: candidate transcription cofactor
Content: signed links from curated resources and from text mining of abstracts (ExTRI2); counts in brackets are statements of an increase or a decrease

Activated targets (9):
- CCNA1 (cyclin A1): ExTRI2; PMID 26566865
- CCNB1 (cyclin B1): ExTRI2; PMID 26566865
- CCNB2 (cyclin B2): ExTRI2; PMID 26566865
- CDK1 (cyclin dependent kinase 1): ExTRI2; PMID 26566865
- CRLF2 (cytokine receptor like factor 2): ExTRI2 (3 up, 0 down); PMID 37483494
- HSPA1B (heat shock protein family A (Hsp70) member 1B): ExTRI2 (3 up, 0 down); PMID 18218636
- PARP1 (poly(ADP-ribose) polymerase 1): ExTRI2; PMID 22736760
- PRL (prolactin): ExTRI2 (2 up, 0 down); PMID 26566865
- TLR4 (toll like receptor 4): ExTRI2 (2 up, 0 down); PMID 29503123, 22184635

Repressed targets (8):
- FOS (Fos proto-oncogene, AP-1 transcription factor subunit): ExTRI2, TRRUST (1 up, 1 down); PMID 17938209
- CLK2 (CDC like kinase 2): ExTRI2; PMID 38181856
- TNF (tumor necrosis factor): ExTRI2; PMID 29593748
- MECP2 (methyl-CpG binding protein 2): ExTRI2; PMID 22009741
- CDH1 (cadherin 1): ExTRI2; PMID 16466397
- SOX9 (SRY-box transcription factor 9): ExTRI2 (1 up, 1 down); PMID 16382150
- CDH2 (cadherin 2): ExTRI2 (0 up, 5 down); PMID 16279949
- TFF1 (trefoil factor 1): ExTRI2, TRRUST (1 up, 2 down); PMID 17938209

Targets with no sign in the literature, given a positive sign by the database's default rules (7):
- VEGFA (vascular endothelial growth factor A): ExTRI2; PMID 26566865
- SLC6A9 (solute carrier family 6 member 9): ExTRI2; PMID 22150271
- ATM (ATM serine/threonine kinase): ExTRI2; PMID 19079244
- PTGES (prostaglandin E synthase): ExTRI2; PMID 26566865
- PCNA (proliferating cell nuclear antigen): TRRUST; PMID 22393258
- PTGS2 (prostaglandin-endoperoxide synthase 2): ExTRI2; PMID 26566865
- HSF1 (heat shock transcription factor 1): ExTRI2; PMID 19337383
